A compound

Properties:
* Formula: C9H8NO3SR

Reactions:
* beta-Hydroxy-L-tyrosyl-[pcp] <=> this compound (R06753)
* this compound <=> 2-Hydroxy-beta-keto-L-tyrosyl-[pcp] (R06764)

Pathways:
* Novobiocin biosynthesis (map00401)
* Metabolic pathways (map01100)
* Biosynthesis of secondary metabolites (map01110)

Name of this compound: beta-Keto-L-tyrosyl-[pcp]
KEGG compound C12463

Comment:
* Generic compound in reaction hierarchy
* R = PCP (peptidyl carrier protein)

Cross-references:
* PubChem: 582853
